Curated chemical-gene interactions, Comparative Toxicogenomics Database
Organism: Rattus norvegicus

Interactions in context:
- the compound inhibits the reaction [Carbon Tetrachloride results in increased activity of GPT protein] (PMID 27623180)
- the compound affects the reaction [Carbon Tetrachloride results in decreased activity of GSR protein] (PMID 27623180)
- [the compound co-treated with Carbon Tetrachloride] results in decreased expression of IL1R1 mRNA (PMID 27623180)
- [the compound co-treated with Carbon Tetrachloride] results in decreased expression of TNF mRNA (PMID 27623180)
- the compound inhibits the reaction [Carbon Tetrachloride results in increased expression of TNFRSF1A mRNA] (PMID 27623180)

Effects on cell and tissue processes:
- the compound inhibits the reaction [Carbon Tetrachloride results in decreased glutathione peroxidase activity], in Liver (PMID 27623180)
- the compound inhibits the reaction [Carbon Tetrachloride results in decreased high-density lipoprotein particle assembly], in Serum (PMID 27623180)
- the compound inhibits the reaction [Carbon Tetrachloride results in increased L-aspartate:2-oxoglutarate aminotransferase activity], in Liver (PMID 27623180)
- the compound inhibits the reaction [Carbon Tetrachloride results in increased triglyceride biosynthetic process], in Serum (PMID 27623180)

Compound: almond oil (MeSH C068582)
